Enzyme: amino-acid racemase
EC 5.1.1.10
Class: Isomerases > Racemases and epimerases > Acting on amino acids and derivatives
Systematic name: amino-acid racemase
Also called: L-amino acid racemase

Reaction
  an L-amino acid = a D-amino acid

Reactions in KEGG
  L-Lysine <=> D-Lysine (R00460)
  L-Arginine <=> D-Arginine (R00567)
  L-Glutamine <=> D-Glutamine (R00579)
  L-Serine <=> D-Serine (R00589)
  L-Ornithine <=> D-Ornithine (R00672)
  L-Cysteine <=> D-Cysteine (R00903)
  L-Amino acid <=> D-Amino acid (R01265)

Substrates
  L-amino acid

Products
  D-amino acid

Pathways
  Glycine, serine and threonine metabolism (map00260)
  Cysteine and methionine metabolism (map00270)
  Lysine degradation (map00310)
  D-Amino acid metabolism (map00470)
  Metabolic pathways (map01100)
  Microbial metabolism in diverse environments (map01120)

Comment
  A pyridoxal-phosphate protein.

Orthologs
  amino-acid racemase (alr, bsrV, K25317)
  amino-acid racemase (racX, ygeA, K25316): E. coli ygeA

History
  EC 5.1.1.10 created 1972

References
  Soda K and Osumi T. Crystalline amino acid racemase with low substrate specificity. Biochem Biophys Res Commun 35:363-8 (1969) PMID:5788493
